Causal activity model. Organism: Danio rerio.

1. activity of piezo1 [PMID 38175750]
   is causally upstream of or within pericyte cell migration [PMID 38175750]

Gene products: piezo1

Model: Brain pericyte migration enabled by piezo1 Drer